# CelR regulon

Organism: Vibrio harveyi ATCC BAA-1116
Source: RegPrecise 3
Regulator type: Transcription factor
Regulation mode: repressor
Size: 7 genes in 2 operons
Method: comparative genomics reconstruction; positions are relative to the first gene's start codon

Regulated operons:
Operon celG
  Site: AAGCGCAACCGGTTGCATTG at -184 (score 6.6)
  celG (VIBHAR_03626): oligosaccharide deacetylase
Operon celB-celD-celA-bglA-celE-celR
  Site: CAATGCAACCGGTTGCGCTT at -84 (score 6.7)
  celB (VIBHAR_03625): PTS system, cellobiose-specific IIB component (EC 2.7.1.69)
  celD (VIBHAR_03624): PTS system, cellobiose-specific IIC component (EC 2.7.1.69)
  celA (VIBHAR_03623): PTS system, cellobiose-specific IIA component (EC 2.7.1.69)
  bglA (VIBHAR_03622): 6-phospho-beta-glucosidase (EC 3.2.1.86)
  celE (VIBHAR_03621): Cellobiose phosphotransferase system YdjC-like protein
  celR (VIBHAR_03620): Transcriptional regulator for cellobiose utilization, LacI family

Biological process: Cellobiose utilization
Effector: Cellobiose-6-phosphate
Regulator family: LacI
Regulator locus tag: VIBHAR_03620
Regulog: CelR - Vibrionales
